EC 1.14.21.3: berbamunine synthase (BRENDA)
Synonyms: (S)-N-methylcoclaurine oxidase (C-O phenol-coupling), (S)-N-methylcoclaurine oxidase [C-O phenol-coupling], benzyltetrahydroisoquinoline oxidase, CYP80, CYPLXXX, Cytochrome P450 80, EC 1.1.3.34, oxidase, benzyltetrahydroisoquinoline